Reaction catalysed:
- oxidized 2[4Fe-4S]-[ferredoxin] + oxalate = reduced 2[4Fe-4S]-[ferredoxin] + 2 CO2
Rhea reactions: oxidized 2[4Fe-4S]-[ferredoxin] + oxalate = reduced 2[4Fe-4S]-[ferredoxin] + 2 CO2 (RHEA:30179)
Cofactors recorded on its proteins: [4Fe-4S] cluster (2)

Swiss-Prot proteins (3 in 1 organisms):
- Moorella thermoacetica (strain ATCC 39073 / JCM 9320): Moth_1592 (Q2RI41), Moth_1591 (Q2RI42), Moth_1593 (Q2RI40)

This is EC 1.2.7.10, oxalate oxidoreductase.
Class: Oxidoreductases (EC 1.-.-.-) > Acting on the aldehyde or oxo group of donors (EC 1.2.-.-) > With an iron-sulfur protein as acceptor (EC 1.2.7.-)
